MNXR194263: reaction in the MetaNetX namespace

Reaction: 3 AH2 + (2E,6E,10E)-geranylgeranyl diphosphate = 3 A + phytyl diphosphate
Not balanced or not checked.
Compounds:
- AH2 (MNXM1105763; chebi:17499), H4*, charge 0, SMILES [H][*]([H])([H])[H]
- (2E,6E,10E)-geranylgeranyl diphosphate (MNXM728266; chebi:58756), C20H33O7P2, charge -3, SMILES CC(C)=CCC/C(C)=C/CC/C(C)=C/CC/C(C)=C/COP(=O)([O-])OP(=O)([O-])[O-]
- A (MNXM35; chebi:13193), H4*, charge 0, SMILES [H][*]([H])([H])[H]
- phytyl diphosphate (MNXM741281; chebi:75434), C20H39O7P2, charge -3, SMILES C/C(=C\COP(=O)([O-])OP(=O)([O-])[O-])CCC[C@H](C)CCC[C@H](C)CCCC(C)C

The same reaction in each source database:
- Rhea 64380: phytyl diphosphate + 3 A = (2E,6E,10E)-geranylgeranyl diphosphate + 3 AH2
